Cobalt-precorrin 5A
KEGG compound C16242

Properties
- Formula: C45H52CoN4O16
- Exact mass: 963.2710
- Mol weight: 963.84

Reactions
- Cobalt-precorrin 4 + S-Adenosyl-L-methionine <=> Cobalt-precorrin 5A + S-Adenosyl-L-homocysteine (R05810, EC 2.1.1.271)
- Cobalt-precorrin 5A + H2O <=> Cobalt-precorrin 5B + Acetaldehyde (R07772, EC 3.7.1.12)

Pathways
- Porphyrin metabolism (map00860)
- Metabolic pathways (map01100)
- Biosynthesis of cofactors (map01240)

Modules
- Cobalamin biosynthesis, anaerobic, uroporphyrinogen III => sirohydrochlorin => cobyrinate a,c-diamide (M00924)

Cross-references
- PubChem: 47205550
- ChEBI: 52488
